Glycolysis in Vibrio campbellii (strain ATCC BAA-1116)

Class: Carbohydrate degradation

Sub-pathway: D-glyceraldehyde 3-phosphate and glycerone phosphate from D-glucose
Step 2 of 4: Glucose-6-phosphate isomerase, gene pgi (VIBHAR_00012), UniProt A7MSY9, EC 5.3.1.9
  alpha-D-glucose 6-phosphate = beta-D-fructose 6-phosphate [RHEA:11816]
  Location: Cytoplasm
  Evidence for the pathway: by sequence model
Step 3 of 4: ATP-dependent 6-phosphofructokinase, gene pfkA (VIBHAR_00145), UniProt A7MX59, EC 2.7.1.11
  beta-D-fructose 6-phosphate + ATP = beta-D-fructose 1,6-bisphosphate + ADP + H(+) [RHEA:16109]
  Cofactors: Mg(2+)
  Regulation: Allosterically activated by ADP and other diphosphonucleosides, and allosterically inhibited by phosphoenolpyruvate.
  Location: Cytoplasm
  Function: Catalyzes the phosphorylation of D-fructose 6-phosphate to fructose 1,6-bisphosphate by ATP, the first committing step of glycolysis.
  Evidence for the pathway: by sequence model

Sub-pathway: pyruvate from D-glyceraldehyde 3-phosphate
Step 2 of 5: Phosphoglycerate kinase, gene pgk (VIBHAR_03565), UniProt A7MTQ1, EC 2.7.2.3
  (2R)-3-phosphoglycerate + ATP = (2R)-3-phospho-glyceroyl phosphate + ADP [RHEA:14801]
  Location: Cytoplasm
  Evidence for the pathway: by sequence model
Step 3 of 5: 2,3-bisphosphoglycerate-independent phosphoglycerate mutase, gene gpmI (VIBHAR_00121), UniProt A7MX70, EC 5.4.2.12
  (2R)-2-phosphoglycerate = (2R)-3-phosphoglycerate [RHEA:15901]
  Cofactors: Mn(2+)
  Evidence for the pathway: by sequence model
